Pathway: 4-aminobutanoate degradation
Organism: Sinorhizobium fredii (strain NBRC 101917 / NGR234)

Class: Amino-acid degradation

Member: Putative aldehyde-dehydrogenase-like protein y4uC, gene NGR_a01370, UniProt Q53197, EC 1.2.1.-
  Function: Could be a succinate-semialdehyde dehydrogenase (NADP(+)).
Member: Probable succinate-semialdehyde dehydrogenase [NADP(+)], gene gabD (NGR_a01630), UniProt P55653, EC 1.2.1.79
  succinate semialdehyde + NADP(+) + H2O = succinate + NADPH + 2 H(+) [RHEA:13213]
